Dibenzofuran degradation pathway (EAWAG Biocatalysis/Biodegradation Database)

This pathway was started by Anthony J.A. Ouellette and completed by Ryan McLeish, University of Minnesota.
Due to their toxicity and recalcitrance, microbial degradation of cyclic biaryl ethers has recently been an area of prolific scientific investigation, as well as intense public concern. Dibenzofuran and its chlorinated derivatives, some of the simplest representatives of this class of compounds, are industrially produced as intermediates and by-products of a multitude of different processes, only some of which include coal combustion and gasification, petroleum combustion, the manufacture of pesticides, and the bleaching of pulp at paper mills. The first transformation in dibenzofuran degradation is effected by a three-component class IIA dioxygenase system, dibenzofuran 4,4a-dioxygenase, which attacks in angular position (acting upon a pair of carbons, one of which is involved in the bridge between two rings). Electrons are transferred from NADH by one of two reductase monomers to a putidaredoxin-type [2Fe-2S] ferredoxin component, which in turn transfers the electrons to the dioxin dioxygenase moiety. (Bunz and Cook, 1993, Armengaud and Timmis, 1997).
In Sphingomonas sp. RW1 and several other organisms, multiple isofunctional enzymes have been discovered for each of the steps in the degradation of dibenzofuran. It has been postulated (Armengaud and Timmis, 1997) that this may be due to the common expression of two separate pathways for dibenzofuran and biphenyl, the latter of which is also a growth source for some dibenzofuran-degrading microorganisms.
Organisms known to start this pathway: Brevibacterium sp. DPO 1361; Sphingomonas sp. HH19k; Sphingomonas sp. RW1; Staphylococcus auricularis DBF63; Terrabacter sp. DPO360.

Reactions in order from the starting compound:
1. dibenzofuran 4,4a-dioxygenase (EC 1.14.12.-): Dibenzofuran + NADH + O2 + H+ => 2,2',3-Trihydroxybiphenyl + NAD+; rule bt0374: polynuclear Aromatic system to 1,2-dioxygenation and cleavage at connecting atom; reference: Bunz PV, Cook AM. J Bacteriol (1993) 175(20): 6467-75.
2. 2,2',3-trihydroxybiphenyl dioxygenase (EC 1.13.11.-): 2,2',3-Trihydroxybiphenyl + O2 => 2-Hydroxy-6-oxo-6-(2-hydroxyphenyl)-hexa-2,4-dienoate + H+; rule bt0008: vic-Dihydroxybenzenoid to extradiol ring cleavage; reference: Bertini I, Capozzi F, Dikiy A, Happe B, Luchinat C, Timmis KN. Biochem Biophys Res Commun (1995) 215(3): 855-60.
3. 2-hydroxy-6-oxo-6-phenylhexa-2,4-dienoate hydrolase (EC 3.7.1.8): 2-Hydroxy-6-oxo-6-(2-hydroxyphenyl)-hexa-2,4-dienoate + H2O => 2-Oxopent-4-enoate + Salicylate + H+; rule bt0040: 1-Aldo/keto-2,4-diene-5-ol to Carboxylate + 1-ene-4-one; reference: Bunz PV, Falchetto R, Cook AM. Biodegradation (1993) 4(3): 171-8.

Text map:
                Dibenzofuran
         Sphingomonas sp. RW1, HH19k
       Brevibacterium sp. DPO 1361
         Terrabacter sp. DPO360
       Staphylococcus auricularis DBF63
                     |
                     |
                     |
                     | dibenzofuran 4,4a-dioxygenase
                     |
                     |
                     v
          2,2',3-Trihydroxybiphenyl
                     |
                     |
                     |
                     | 2,2',3-trihydroxybiphenyl dioxygenase
                     |
                     |
                     v
    2-Hydroxy-6-oxo-6-(2-hydroxyphenyl)-
         hexa-2,4-dienoate (HOHPDA)
                     |
                     |
                     |
                     | 2-hydroxy-6-oxo-6-phenyl-2,4-hexadienoic acid hydrolase
                     |
                     |
                     v
          Salicylate + 2-Oxopent-4-enoate
              |                |
              |                |
              |                |
              |                |
              |                |
              V                v
            to the        Intermediary
          Napthalene       Metabolism
           pathway          (KEGG)